Characterised fungal biosynthetic genes: elsinochromes (FunBGCs)

Organism: Elsinoe fawcettii

Genes, in cluster order
- EfPKS1 (ABU63483.1; 2192 aa, +): polyketide synthase EfPKS1

References: PMID 18321192, PMID 18957608